Naglu mouse PMID:19632871
Organism: Mus musculus
Type: Gene Ontology causal activity model

Activities:
1. activity of Naglu [mutant phenotype: PMID 19632871]
   occurs in: liver [PMID 19632871]
   is causally upstream of or within glycosaminoglycan metabolic process [mutant phenotype: PMID 19632871]

2. activity of Naglu [mutant phenotype: PMID 19632871]
   occurs in: liver [PMID 19632871]
   is causally upstream of or within lysosome organization [mutant phenotype: PMID 19632871]

3. activity of Naglu [mutant phenotype: PMID 19632871]
   is causally upstream of or within hair follicle morphogenesis [mutant phenotype: PMID 19632871]

4. activity of Naglu [mutant phenotype: PMID 19632871]
   is causally upstream of or within liver development [mutant phenotype: PMID 19632871]

Gene products: Naglu